# Cadherin-9 (gene CDH9, UniProt Q9ULB4, HMDBP07525, locus 5p14)

Organism: Homo sapiens
Location: Cell membrane; Single-pass type I membrane protein (Potential)
General function: Involved in calcium ion binding
Specific function: Cadherins are calcium dependent cell adhesion proteins. They preferentially interact with themselves in a homophilic manner in connecting cells; cadherins may thus contribute to the sorting of heterogeneous cell types
Domains: Cadherin (PF00028), Cadherin_C (PF01049)

## Associated metabolites
Calcium

## Gene Ontology
Component: cell part; membrane; plasma membrane
Function: ion binding; cation binding; metal ion binding; binding; calcium ion binding
Process: cellular process; cell adhesion; cell-cell adhesion; homophilic cell adhesion

## References
PMID 15489334, PMID 10861224